Pathway figure: Signaling pathway leading from light absorption to anti-apoptosis and neuroprotection
Paper: Photobiomodulation and the brain: a new paradigm. Madison Hennessy, et al. J Opt. 2017 Jan;19(1):013003. PMC5448311, F2
Possible Homo sapiens genes, matched automatically to the figure's text: GSK3B, BAX, AKT1, AKT2, AKT3

Caption: Signaling pathway leading from light absorption to anti-apoptosis and neuroprotection. AKT, alternative term for protein kinase B; Bax, BCL2-associated X protein; GSK3β, glycogen synthase kinase 3β, PBM, photobiomodulation
